MNXR115682: alcohol O-acetyltransferase

Reaction: acetyl-CoA + an alcohol = CoA + an acetyl ester
Not balanced or not checked.
Compounds:
- acetyl-CoA (MNXM1104266; chebi:57288), C23H34N7O17P3S, charge -4, SMILES CC(=O)SCCNC(=O)CCNC(=O)[C@H](O)C(C)(C)COP(=O)([O-])OP(=O)([O-])OC[C@H]1O[C@@H](N2C=NC3=C2N=CN=C3N)[C@H](O)[C@@H]1OP(=O)([O-])[O-]
- an alcohol (MNXM730846; metacycM:Alcohols), H4O*, charge 0, SMILES [H]O[*]([H])([H])[H]
- CoA (MNXM727276; chebi:57287), C21H32N7O16P3S, charge -4, SMILES CC(C)(COP(=O)([O-])OP(=O)([O-])OC[C@H]1O[C@@H](N2C=NC3=C2N=CN=C3N)[C@H](O)[C@@H]1OP(=O)([O-])[O-])[C@@H](O)C(=O)NCCC(=O)NCCS
- an acetyl ester (MNXM729087; chebi:47622), C2H3O2*, charge 0, SMILES [*]OC(C)=O
EC numbers: 2.3.1.84 (alcohol O-acetyltransferase)

The same reaction in each source database:
- MetaCyc ALCOHOL-O-ACETYLTRANSFERASE-RXN: acetyl-CoA + an alcohol => an acetyl ester + coenzyme A
